Organism: Polaromonas naphthalenivorans (strain CJ2)

Member: Thymidylate synthase, gene thyA (Pnap_2772), UniProt A1VQZ6, EC 2.1.1.45
  dUMP + (6R)-5,10-methylene-5,6,7,8-tetrahydrofolate = 7,8-dihydrofolate + dTMP [RHEA:12104]
  Location: Cytoplasm
  Evidence for the pathway: by sequence model

Pathway: dTTP biosynthesis (pyrimidine metabolism) in Polaromonas naphthalenivorans (strain CJ2).
